Reaction catalysed:
- (3S)-citramalate = mesaconate + H2O
Rhea reactions: (3S)-citramalate = mesaconate + H2O (RHEA:13529)

This is EC 4.2.1.34, (S)-2-methylmalate dehydratase.
Other names: mesaconate hydratase
Class: Lyases (EC 4.-.-.-) > Carbon-oxygen lyases (EC 4.2.-.-) > Hydro-lyases (EC 4.2.1.-)
Comments:
- Also hydrates fumarate to (S)-malate.
